Pathway figure: Assessment of Significant Pathway Signaling and Prognostic Value of GNG11 in Ovarian Serous Cystadenocarcinoma
Paper: Assessment of Significant Pathway Signaling and Prognostic Value of GNG11 in Ovarian Serous Cystadenocarcinoma. Ming-Min Jiang, et al. Int J Gen Med. 2021;14:2329-2341. PMC8185253, F11
Automatic matches of the figure's words to Homo sapiens gene names (unchecked): CHAD, NPAT, VWF, DMP1, DSP, CD44, CD36, CD47

Caption: ECM-receptor interaction pathway overview.
